Possible Homo sapiens genes, matched automatically to the figure's text: APC, GSK3B, CTNNB1, LRP6, LRP5, SOST

Caption: Simplified scheme of the Wnt/β-catenin signaling pathway. (A) Wnt ligand interaction with Frizzled protein and LRP5/6. Disheveled (DVL) protein binds the Frizzled receptor and sequester the protein complex CK1a-GSK3-Axin-APC blocking β-catenin phosphorylation and degradation. β-catenin activates TCF/LEF transcription factor in the nucleus. (B) Interference of Wnt ligand–Frizzled protein interaction by sFRP, SOST, or DKK1. Disheveled (DVL) protein does not bind to the Frizzled receptor. Protein complex GSK3-Axin-APC phosphorylates β-catenin. Phosphorylated β-catenin is led to proteasomal degradation. Abbreviations: GSK3β: glycogen synthase kinase 3; APC: adenomatous polyposis coli; TCF/LEF: T-cell factor/lymphoid enhancer-binding factor; sFRP: secreted Frizzled-related proteins; SOST: sclerostin; DKK1: Dickkopf-related proteins.
Paper: Klotho/FGF23 and Wnt Signaling as Important Players in the Comorbidities Associated with Chronic Kidney Disease. Juan Rafael Muñoz-Castañeda, et al. Toxins (Basel). 2020 Mar;12(3):185. PMC7150840, Figure 1
Pathway figure: Simplified scheme of the Wnt/Beta-catenin signaling pathway
